ADH5 (SGD:S000000349)
GO-CAM causal activity model. Organism: Saccharomyces cerevisiae S288C.

Annotated activities:
- ADH5 has alcohol dehydrogenase (NAD+) activity [sequence similarity: PMID 10974568]
- ADH5 acts in pyruvate fermentation to ethanol [mutant phenotype: PMID 15082781]
- ADH5 acts in L-leucine catabolic process [genetic interaction: PMID 12499363]
- ADH5 has zinc ion binding [automatically integrated combinatorial: PMID 30358795]
Other statements:
- ADH5 (located in cytoplasm) [high throughput direct assay: PMID 14562095]
- ADH5 (located in nucleus) [high throughput direct assay: PMID 14562095]